# Congenital Thrombotic Thrombocytopenic Purpura
Organism: Homo sapiens
Source: DisGeNet, disease

Members (4):
- ADAMTS13, F3, TFPI, THBD